L-lysine biosynthesis via DAP pathway in Streptococcus pneumoniae (strain 70585)

Class: Amino-acid biosynthesis

Sub-pathway: (S)-tetrahydrodipicolinate from L-aspartate
Step 3 of 4: 4-hydroxy-tetrahydrodipicolinate synthase, gene dapA (SP70585_1054), UniProt C1C6Z0, EC 4.3.3.7
  L-aspartate 4-semialdehyde + pyruvate = (2S,4S)-4-hydroxy-2,3,4,5-tetrahydrodipicolinate + H2O + H(+) [RHEA:34171]
  Location: Cytoplasm
  Function: Catalyzes the condensation of (S)-aspartate-beta-semialdehyde [(S)-ASA] and pyruvate to 4-hydroxy-tetrahydrodipicolinate (HTPA).
  Evidence for the pathway: by sequence model
Step 4 of 4: 4-hydroxy-tetrahydrodipicolinate reductase, gene dapB (SP70585_1598), UniProt C1C8E8, EC 1.17.1.8
  (S)-2,3,4,5-tetrahydrodipicolinate + NAD(+) + H2O = (2S,4S)-4-hydroxy-2,3,4,5-tetrahydrodipicolinate + NADH + H(+) [RHEA:35323]
  (S)-2,3,4,5-tetrahydrodipicolinate + NADP(+) + H2O = (2S,4S)-4-hydroxy-2,3,4,5-tetrahydrodipicolinate + NADPH + H(+) [RHEA:35331]
  Location: Cytoplasm
  Evidence for the pathway: by sequence model

Sub-pathway: LL-2,6-diaminopimelate from (S)-tetrahydrodipicolinate (acetylase route)
Step 1 of 3: 2,3,4,5-tetrahydropyridine-2,6-dicarboxylate N-acetyltransferase, gene dapH (SP70585_2203), UniProt C1CAS4, EC 2.3.1.89
  (S)-2,3,4,5-tetrahydrodipicolinate + acetyl-CoA + H2O = L-2-acetamido-6-oxoheptanedioate + CoA [RHEA:13085]
  Evidence for the pathway: by sequence model
Step 3 of 3: N-acetyldiaminopimelate deacetylase, gene SP70585_2202, UniProt C1CAS3, EC 3.5.1.47
  N-acetyl-(2S,6S)-2,6-diaminopimelate + H2O = (2S,6S)-2,6-diaminopimelate + acetate [RHEA:20405]
  Evidence for the pathway: by sequence model
